Organism: Homo sapiens

Regulation collected from pathway and interaction resources:
- CTNNB1 (Catenin beta-1) induces transcription of [this gene product] [TFactS; PMID 12782598]
- hsa-miR-6715b-5p targets the mRNA of [this gene product] [miRTarBase; PMID 34194498]

Intercellular roles and location: ecm, ecm regulator, extracellular, intracellular, secreted, secreted peptidase inhibitor

Target: CST4
Identifier: P01036
Protein name: Cystatin-S